Relations of Homo sapiens DTX1 in INOH, through Pathway Commons
Pathway Commons derived these pairs by rule from the database's reactions. Any PMIDs belong to those reactions, and may not test the pair. Where INOH names a whole class, such as kinases, every member is listed, tested or not.

DTX1 is in a complex with NOTCH1; NOTCH2; NOTCH3; NOTCH4.